Tetrachlorodibenzodioxin (part 26 of 41)
Mus musculus, Comparative Toxicogenomics Database, MeSH D013749

- methylmercuric chloride promotes the reaction [Tetrachlorodibenzodioxin results in increased expression of HMOX1 protein] (PMID 36245390)
- NFE2L2 gene mutant form promotes the reaction [Tetrachlorodibenzodioxin results in increased expression of HMOX1 mRNA] (PMID 21846477)
- [sodium arsenite co-treated with Tetrachlorodibenzodioxin] results in increased expression of HMOX1 mRNA (PMID 16274885, 17606337)
- [Tetrachlorodibenzodioxin co-treated with Arsenic Trioxide] affects the expression of HMOX1 mRNA (PMID 35872050)
- [Tetrachlorodibenzodioxin co-treated with arsenite] results in increased expression of HMOX1 mRNA (PMID 23369756)
- [Tetrachlorodibenzodioxin co-treated with cobaltous chloride] affects the expression of HMOX1 mRNA (PMID 18691609)
- [Tetrachlorodibenzodioxin co-treated with Copper] results in increased expression of HMOX1 mRNA (PMID 15297030)
- [Tetrachlorodibenzodioxin co-treated with Estradiol] results in decreased expression of HMOX1 mRNA (PMID 18691609)
- [Tetrachlorodibenzodioxin co-treated with Ethinyl Estradiol] results in increased expression of HMOX1 mRNA (PMID 17942748)
- [Tetrachlorodibenzodioxin co-treated with Lead] results in increased expression of HMOX1 mRNA (PMID 15297030)
- [Tetrachlorodibenzodioxin co-treated with Mercury] results in increased expression of HMOX1 mRNA (PMID 15297030, 23231920)
- Tetrachlorodibenzodioxin promotes the reaction [arsenite results in increased expression of HMOX1 mRNA] (PMID 23369756)
- Tetrachlorodibenzodioxin promotes the reaction [Mercury results in increased expression of HMOX1 mRNA] (PMID 23231920, 36245390)
- Tetrachlorodibenzodioxin promotes the reaction [methylmercuric chloride results in increased expression of HMOX1 mRNA] (PMID 36245390)
- Tetrachlorodibenzodioxin promotes the reaction [Tetrachlorodibenzodioxin results in increased expression of HMOX1 mRNA] (PMID 23423713)
- [Tetrachlorodibenzodioxin co-treated with Ethinyl Estradiol] results in increased expression of HNF1A mRNA (PMID 17942748)
- [TIPARP gene mutant form results in increased susceptibility to Tetrachlorodibenzodioxin] which results in increased expression of HNF1B mRNA (PMID 25975270)
- [Tetrachlorodibenzodioxin co-treated with Ethinyl Estradiol] results in increased expression of HNRNPA1 mRNA (PMID 17942748)
- [Tetrachlorodibenzodioxin co-treated with Ethinyl Estradiol] results in increased expression of HNRNPA3 mRNA (PMID 17942748)
- [Tetrachlorodibenzodioxin co-treated with Ethinyl Estradiol] results in increased expression of HNRNPAB mRNA (PMID 17942748)
- [Tetrachlorodibenzodioxin co-treated with Ethinyl Estradiol] results in increased expression of HNRNPC mRNA (PMID 17942748)
- [Tetrachlorodibenzodioxin co-treated with Ethinyl Estradiol] results in increased expression of HNRNPK mRNA (PMID 17942748)
- [Tetrachlorodibenzodioxin co-treated with Ethinyl Estradiol] results in increased expression of HNRNPL mRNA (PMID 17942748)
- [Tetrachlorodibenzodioxin co-treated with Ethinyl Estradiol] results in increased expression of HNRNPLL mRNA (PMID 17942748)
- [Tetrachlorodibenzodioxin co-treated with Ethinyl Estradiol] results in decreased expression of HNRNPM mRNA (PMID 17942748)
- [Tetrachlorodibenzodioxin co-treated with Ethinyl Estradiol] results in increased expression of HNRNPU mRNA (PMID 17942748)
- [Tetrachlorodibenzodioxin co-treated with Ethinyl Estradiol] results in increased expression of HOMER1 mRNA (PMID 17942748)
- [Tetrachlorodibenzodioxin co-treated with Ethinyl Estradiol] results in increased expression of HOMER2 mRNA (PMID 17942748)
- [TIPARP gene mutant form results in increased susceptibility to Tetrachlorodibenzodioxin] which results in decreased expression of HOPX mRNA (PMID 25975270)
- [Tetrachlorodibenzodioxin co-treated with Ethinyl Estradiol] results in increased expression of HOXA10 mRNA (PMID 17942748)
- [Tetrachlorodibenzodioxin co-treated with Ethinyl Estradiol] results in increased expression of HOXA2 mRNA (PMID 17942748)
- [Tetrachlorodibenzodioxin co-treated with Ethinyl Estradiol] results in increased expression of HOXB5 mRNA (PMID 17942748)
- [Tetrachlorodibenzodioxin co-treated with Ethinyl Estradiol] results in increased expression of HOXB7 mRNA (PMID 17942748)
- [Tetrachlorodibenzodioxin co-treated with Ethinyl Estradiol] results in increased expression of HOXB9 mRNA (PMID 17942748)
- [Tetrachlorodibenzodioxin co-treated with Ethinyl Estradiol] results in increased expression of HOXC6 mRNA (PMID 17942748)
- Tetrachlorodibenzodioxin inhibits the reaction [[Dexamethasone co-treated with Rosiglitazone co-treated with 1-Methyl-3-isobutylxanthine co-treated with INS1 protein] results in increased expression of HP mRNA] (PMID 16054899)
- [Tetrachlorodibenzodioxin co-treated with Ethinyl Estradiol] results in increased expression of HPCAL4 mRNA (PMID 17942748)
- Fish Oils inhibits the reaction [Tetrachlorodibenzodioxin results in decreased expression of HPGD protein] (PMID 21653731)
- [Tetrachlorodibenzodioxin co-treated with Ethinyl Estradiol] results in decreased expression of HPGD mRNA (PMID 17942748)
- [TIPARP gene mutant form results in increased susceptibility to Tetrachlorodibenzodioxin] which results in increased expression of HPGD mRNA (PMID 25975270)
- [Tetrachlorodibenzodioxin co-treated with Ethinyl Estradiol] results in increased expression of HPRT1 mRNA (PMID 17942748)
- [Tetrachlorodibenzodioxin co-treated with Ethinyl Estradiol] results in increased expression of HPSE mRNA (PMID 17942748)
- [Tetrachlorodibenzodioxin co-treated with Ethinyl Estradiol] results in increased expression of HPX mRNA (PMID 17942748)
- [Tetrachlorodibenzodioxin co-treated with Ethinyl Estradiol] results in increased expression of HRAS mRNA (PMID 17942748)
- [Tetrachlorodibenzodioxin co-treated with Decitabine] results in increased expression of HS3ST1 mRNA (PMID 15251184)
- [TIPARP gene mutant form results in increased susceptibility to Tetrachlorodibenzodioxin] which results in decreased expression of HS3ST3B1 mRNA (PMID 25975270)
- [Tetrachlorodibenzodioxin co-treated with 2,4,5,2',4',5'-hexachlorobiphenyl co-treated with Diethylhexyl Phthalate co-treated with bisphenol A co-treated with Dietary Fats co-treated with Dietary Sucrose] results in decreased expression of HSD11B1 mRNA (PMID 32784060)
- [Tetrachlorodibenzodioxin co-treated with 2,4,5,2',4',5'-hexachlorobiphenyl co-treated with Diethylhexyl Phthalate co-treated with bisphenol A] results in decreased expression of HSD11B1 mRNA (PMID 32784060)
- [Tetrachlorodibenzodioxin co-treated with Ethinyl Estradiol] results in increased expression of HSD11B1 mRNA (PMID 17942748)
- [Tetrachlorodibenzodioxin co-treated with Ethinyl Estradiol] results in increased expression of HSD17B12 mRNA (PMID 17942748)
- [TIPARP gene mutant form results in increased susceptibility to Tetrachlorodibenzodioxin] which results in increased expression of HSD17B2 mRNA (PMID 25975270)
- [Tetrachlorodibenzodioxin co-treated with Ethinyl Estradiol] results in increased expression of HSD17B3 mRNA (PMID 17942748)
- [Tetrachlorodibenzodioxin co-treated with 2,4,5,2',4',5'-hexachlorobiphenyl co-treated with Diethylhexyl Phthalate co-treated with bisphenol A] results in decreased expression of HSD17B7 mRNA (PMID 28433925)
- TIPARP gene mutant form promotes the reaction [Tetrachlorodibenzodioxin results in decreased expression of HSD3B5 mRNA] (PMID 34129049)
- [Tetrachlorodibenzodioxin co-treated with 2,4,5,2',4',5'-hexachlorobiphenyl co-treated with Diethylhexyl Phthalate co-treated with bisphenol A] results in decreased expression of HSD3B7 mRNA (PMID 28433925)
- [bisphenol A co-treated with Tetrachlorodibenzodioxin co-treated with 2,4,5,2',4',5'-hexachlorobiphenyl co-treated with Diethylhexyl Phthalate] affects the reaction [[Dietary Fats co-treated with Sucrose] affects the expression of HSL mRNA] (PMID 25909471)
- [Tetrachlorodibenzodioxin co-treated with Ethinyl Estradiol] results in increased expression of HSP90AA1 mRNA (PMID 17942748)
- [Tetrachlorodibenzodioxin co-treated with Ethinyl Estradiol] results in increased expression of HSP90AB1 mRNA (PMID 17942748)
- [Tetrachlorodibenzodioxin co-treated with Ethinyl Estradiol] results in increased expression of HSPA1A mRNA (PMID 17942748)
- [Tetrachlorodibenzodioxin co-treated with geranylgeranylacetone] results in increased expression of HSPA1B mRNA (PMID 15340226)
- [Tetrachlorodibenzodioxin co-treated with geranylgeranylacetone] results in increased expression of HSPA1B protein (PMID 15340226)
- [Tetrachlorodibenzodioxin co-treated with Ethinyl Estradiol] results in increased expression of HSPA1L mRNA (PMID 17942748)
- [TIPARP gene mutant form results in increased susceptibility to Tetrachlorodibenzodioxin] which results in increased expression of HSPA2 mRNA (PMID 25975270)
- [Tetrachlorodibenzodioxin co-treated with Ethinyl Estradiol] results in increased expression of HSPA4 mRNA (PMID 17942748)
- [Tetrachlorodibenzodioxin co-treated with Ethinyl Estradiol] results in increased expression of HSPA4L mRNA (PMID 17942748)
- [Tetrachlorodibenzodioxin co-treated with Ethinyl Estradiol] results in increased expression of HSPA5 mRNA (PMID 17942748)
- [Tetrachlorodibenzodioxin co-treated with Ethinyl Estradiol] results in increased expression of HSPA8 mRNA (PMID 17942748)
- [Tetrachlorodibenzodioxin co-treated with Ethinyl Estradiol] results in increased expression of HSPA9 mRNA (PMID 17942748)
- [Tetrachlorodibenzodioxin co-treated with Ethinyl Estradiol] results in increased expression of HSPB3 mRNA (PMID 17942748)
- [Tetrachlorodibenzodioxin co-treated with Ethinyl Estradiol] results in increased expression of HSPB7 mRNA (PMID 17942748)
- [Tetrachlorodibenzodioxin co-treated with Ethinyl Estradiol] results in increased expression of HSPE1 mRNA (PMID 17942748)
- [Tetrachlorodibenzodioxin co-treated with Ethinyl Estradiol] results in increased expression of HSPH1 mRNA (PMID 17942748)
- 2,4,5,2',4',5'-hexachlorobiphenyl promotes the reaction [Tetrachlorodibenzodioxin results in increased expression of HTATIP2 mRNA] (PMID 21851831)
- [Tetrachlorodibenzodioxin co-treated with Ethinyl Estradiol] results in increased expression of HTATIP2 mRNA (PMID 17942748)
- [TIPARP gene mutant form results in increased susceptibility to Tetrachlorodibenzodioxin] which results in increased expression of HTATIP2 mRNA (PMID 25975270)
- [Tetrachlorodibenzodioxin co-treated with Ethinyl Estradiol] results in increased expression of HTRA1 mRNA (PMID 17942748)
- [Tetrachlorodibenzodioxin co-treated with Ethinyl Estradiol] results in increased expression of HTRA3 mRNA (PMID 17942748)
- [Tetrachlorodibenzodioxin co-treated with Ethinyl Estradiol] results in increased expression of HTT mRNA (PMID 17942748)
- [Tetrachlorodibenzodioxin co-treated with Ethinyl Estradiol] results in increased expression of HYAL1 mRNA (PMID 17942748)
- [Tetrachlorodibenzodioxin co-treated with Ethinyl Estradiol] results in increased expression of HYDIN mRNA (PMID 17942748)
- actein inhibits the reaction [Tetrachlorodibenzodioxin results in decreased expression of IBSP mRNA] (PMID 28836330)
- [Tetrachlorodibenzodioxin co-treated with Ethinyl Estradiol] results in increased expression of ICA1 mRNA (PMID 17942748)
- NFE2L2 gene mutant form promotes the reaction [Tetrachlorodibenzodioxin results in increased expression of ICAM1 mRNA] (PMID 21846477)
- Tetrachlorodibenzodioxin promotes the reaction [[CpG ODN 1826 binds to and results in increased activity of TLR9 protein] which results in increased expression of ICAM1 protein] (PMID 21097750)
- Tetrachlorodibenzodioxin promotes the reaction [[Imiquimod binds to and results in increased activity of TLR7 protein] which results in increased expression of ICAM1 protein] (PMID 21097750)
- Tetrachlorodibenzodioxin promotes the reaction [[Lipopolysaccharides binds to and results in increased activity of TLR4 protein] which results in increased expression of ICAM1 protein] (PMID 21097750)
- [TIPARP gene mutant form results in increased susceptibility to Tetrachlorodibenzodioxin] which results in decreased expression of ICAM1 mRNA (PMID 25975270)
- [Tetrachlorodibenzodioxin co-treated with Ethinyl Estradiol] results in increased expression of ICMT mRNA (PMID 17942748)
- [Tetrachlorodibenzodioxin co-treated with Ethinyl Estradiol] results in decreased expression of ICOSL mRNA (PMID 17942748)
- [Tetrachlorodibenzodioxin co-treated with Ethinyl Estradiol] results in increased expression of ID1 mRNA (PMID 17942748)
- [Tetrachlorodibenzodioxin co-treated with 2,4,5,2',4',5'-hexachlorobiphenyl co-treated with Diethylhexyl Phthalate co-treated with bisphenol A] results in decreased expression of ID2 mRNA (PMID 28433925)
- [TIPARP gene mutant form results in increased susceptibility to Tetrachlorodibenzodioxin] which results in decreased expression of ID3 mRNA (PMID 25975270)
- [Tetrachlorodibenzodioxin co-treated with Ethinyl Estradiol] results in increased expression of IDE mRNA (PMID 17942748)
- [Tetrachlorodibenzodioxin co-treated with Ethinyl Estradiol] results in increased expression of IDH1 mRNA (PMID 17942748)
- [TIPARP gene mutant form results in increased susceptibility to Tetrachlorodibenzodioxin] which results in decreased expression of IDH3A mRNA (PMID 25975270)
- [Tetrachlorodibenzodioxin co-treated with Ethinyl Estradiol] results in increased expression of IDH3G mRNA (PMID 17942748)
- [Tetrachlorodibenzodioxin co-treated with 2,4,5,2',4',5'-hexachlorobiphenyl co-treated with Diethylhexyl Phthalate co-treated with bisphenol A] results in decreased expression of IDI1 mRNA (PMID 28433925)
- [[Lipopolysaccharides binds to and results in increased activity of TLR4 protein] which co-treated with Tetrachlorodibenzodioxin] results in increased expression of IDO1 mRNA (PMID 21097750)
- [[Lipopolysaccharides binds to and results in increased activity of TLR4 protein] which co-treated with Tetrachlorodibenzodioxin] results in increased expression of IDO2 mRNA (PMID 21097750)
- [Tetrachlorodibenzodioxin co-treated with Ethinyl Estradiol] results in increased expression of IER5 mRNA (PMID 17942748)
- [Tetrachlorodibenzodioxin co-treated with Ethinyl Estradiol] results in increased expression of IFI205 mRNA (PMID 17942748)
- [Tetrachlorodibenzodioxin co-treated with Ethinyl Estradiol] results in increased expression of IFI44 mRNA (PMID 17942748)
- [Tetrachlorodibenzodioxin co-treated with Ethinyl Estradiol] results in increased expression of IFI47 mRNA (PMID 17942748)
- Tetrachlorodibenzodioxin inhibits the reaction [[Dexamethasone co-treated with Rosiglitazone co-treated with 1-Methyl-3-isobutylxanthine co-treated with INS1 protein] results in decreased expression of IFI47 mRNA] (PMID 16054899)
- [Tetrachlorodibenzodioxin co-treated with Ethinyl Estradiol] results in increased expression of IFITM1 mRNA (PMID 17942748)
- [Tetrachlorodibenzodioxin co-treated with Ethinyl Estradiol] results in increased expression of IFNAR2 mRNA (PMID 17942748)
- Tetrachlorodibenzodioxin inhibits the reaction [[Dexamethasone co-treated with Rosiglitazone co-treated with 1-Methyl-3-isobutylxanthine co-treated with INS1 protein] results in decreased expression of IFNAR2 mRNA] (PMID 16054899)
- IFNG protein affects the susceptibility to Tetrachlorodibenzodioxin (PMID 18948302)
- IFNG protein inhibits the reaction [Tetrachlorodibenzodioxin results in decreased expression of IGK mRNA] (PMID 18948302)
- IFNG protein inhibits the reaction [Tetrachlorodibenzodioxin results in decreased expression of JCHAIN mRNA] (PMID 18948302)
- Pentachlorophenol inhibits the reaction [Tetrachlorodibenzodioxin inhibits the reaction [OVAL protein results in increased secretion of IFNG protein]] (PMID 24051191)
- Tetrachlorodibenzodioxin inhibits the reaction [Dextran Sulfate results in increased secretion of IFNG protein] (PMID 21858153)
- Tetrachlorodibenzodioxin inhibits the reaction [OVAL protein results in increased secretion of IFNG protein] (PMID 24051191)
- Tetrachlorodibenzodioxin results in increased expression of and results in increased secretion of IFNG protein (PMID 23798565, 27562557)
- [Tetrachlorodibenzodioxin co-treated with Ethinyl Estradiol] results in increased expression of IFNGR1 mRNA (PMID 17942748)
- [TIPARP gene mutant form results in increased susceptibility to Tetrachlorodibenzodioxin] which results in decreased expression of IFNGR2 mRNA (PMID 25975270)
- [TIPARP gene mutant form results in increased susceptibility to Tetrachlorodibenzodioxin] which results in decreased expression of IFRD1 mRNA (PMID 25975270)
- [Tetrachlorodibenzodioxin co-treated with Ethinyl Estradiol] results in increased expression of IFT27 mRNA (PMID 17942748)
- [Tetrachlorodibenzodioxin co-treated with Ethinyl Estradiol] results in increased expression of IGDCC3 mRNA (PMID 17942748)
- [Tetrachlorodibenzodioxin co-treated with Ethinyl Estradiol] results in increased expression of IGF1 mRNA (PMID 17942748)
- [Tetrachlorodibenzodioxin co-treated with Ethinyl Estradiol] results in increased expression of IGF2R mRNA (PMID 17942748)
- 3'-methoxy-4'-nitroflavone inhibits the reaction [Tetrachlorodibenzodioxin results in increased expression of IGFBP1 mRNA] (PMID 19782052)
- [Tetrachlorodibenzodioxin co-treated with Ethinyl Estradiol] results in increased expression of IGFBP1 mRNA (PMID 17942748)
- [TIPARP gene mutant form results in increased susceptibility to Tetrachlorodibenzodioxin] which results in increased expression of IGFBP1 mRNA (PMID 25975270)
- Tetrachlorodibenzodioxin inhibits the reaction [[Dexamethasone co-treated with Rosiglitazone co-treated with 1-Methyl-3-isobutylxanthine co-treated with INS1 protein] results in increased expression of IGFBP3 mRNA] (PMID 16054899)
- [Tetrachlorodibenzodioxin co-treated with Ethinyl Estradiol] results in increased expression of IGFBP5 mRNA (PMID 17942748)
- Tetrachlorodibenzodioxin inhibits the reaction [[Dexamethasone co-treated with Rosiglitazone co-treated with 1-Methyl-3-isobutylxanthine co-treated with INS1 protein] results in increased expression of IGFBP5 mRNA] (PMID 16054899)
- IGFBP6 protein results in increased susceptibility to Tetrachlorodibenzodioxin (PMID 12962974)
- 2,5,2',5'-tetrachlorobiphenyl inhibits the reaction [Tetrachlorodibenzodioxin inhibits the reaction [Lipopolysaccharides results in increased expression of IGH mRNA]] (PMID 12628580)
- Lipopolysaccharides inhibits the reaction [Tetrachlorodibenzodioxin promotes the reaction [RELB protein binds to IGH enhancer]] (PMID 26377645)
- Lipopolysaccharides promotes the reaction [Tetrachlorodibenzodioxin promotes the reaction [RELA protein binds to IGH enhancer]] (PMID 26377645)
- Tetrachlorodibenzodioxin inhibits the reaction [Lipopolysaccharides results in increased expression of IGH mRNA] (PMID 12628580, 18483191)
- Tetrachlorodibenzodioxin inhibits the reaction [Lipopolysaccharides results in increased expression of IGH protein] (PMID 19447539)
- Tetrachlorodibenzodioxin promotes the reaction [RELA protein binds to IGH enhancer] (PMID 26377645)
- Tetrachlorodibenzodioxin promotes the reaction [RELB protein binds to IGH enhancer] (PMID 26377645)
- Tetrachlorodibenzodioxin affects the reaction [Lipopolysaccharides results in increased expression of IGHA mRNA] (PMID 14718603)
- SERPINB2 protein affects the reaction [Tetrachlorodibenzodioxin results in decreased secretion of IGHM protein] (PMID 30339366)
- Tetrachlorodibenzodioxin inhibits the reaction [Lipopolysaccharides results in increased expression of IGK mRNA] (PMID 14600275, 18483191, 19675145)
- [TIPARP gene mutant form results in increased susceptibility to Tetrachlorodibenzodioxin] which results in increased expression of IGSF3 mRNA (PMID 25975270)
- [Tetrachlorodibenzodioxin co-treated with Ethinyl Estradiol] results in increased expression of IGTP mRNA (PMID 17942748)
- Tetrachlorodibenzodioxin inhibits the reaction [[Dexamethasone co-treated with Rosiglitazone co-treated with 1-Methyl-3-isobutylxanthine co-treated with INS1 protein] results in decreased expression of IIGP1 mRNA] (PMID 16054899)
- Colforsin inhibits the reaction [Tetrachlorodibenzodioxin results in increased expression of IKBKB mRNA] (PMID 17407152)
- N-(2-(4-bromocinnamylamino)ethyl)-5-isoquinolinesulfonamide inhibits the reaction [Tetrachlorodibenzodioxin results in increased expression of IKBKB mRNA] (PMID 17407152)
- [TIPARP gene mutant form results in increased susceptibility to Tetrachlorodibenzodioxin] which results in increased expression of IKBKG mRNA (PMID 25975270)
- [bisphenol A co-treated with Diethylhexyl Phthalate co-treated with Tetrachlorodibenzodioxin co-treated with 2,4,5,2',4',5'-hexachlorobiphenyl] affects the expression of IL10 mRNA (PMID 30722647)
- [bisphenol A co-treated with Diethylhexyl Phthalate co-treated with Tetrachlorodibenzodioxin co-treated with 2,4,5,2',4',5'-hexachlorobiphenyl] affects the reaction [[Dietary Sucrose co-treated with Dietary Fats] affects the expression of IL10 mRNA] (PMID 30722647)
- Pentachlorophenol affects the reaction [Tetrachlorodibenzodioxin inhibits the reaction [OVAL protein results in increased secretion of IL10 protein]] (PMID 24051191)
- Tetrachlorodibenzodioxin inhibits the reaction [[CpG ODN 1826 binds to and results in increased activity of TLR9 protein] which results in increased secretion of IL10 protein] (PMID 21097750)
- Tetrachlorodibenzodioxin inhibits the reaction [[Lipopolysaccharides binds to and results in increased activity of TLR4 protein] which results in increased secretion of IL10 protein] (PMID 21097750)
- Tetrachlorodibenzodioxin inhibits the reaction [OVAL protein results in increased secretion of IL10 protein] (PMID 24051191)
- Tetrachlorodibenzodioxin inhibits the reaction [Plant Extracts results in increased expression of IL10 protein] (PMID 22491429)
- Tetrachlorodibenzodioxin inhibits the reaction [Plant Extracts results in increased secretion of IL10 protein] (PMID 21804081)
- Tetrachlorodibenzodioxin promotes the reaction [Lipopolysaccharides results in increased expression of IL10 mRNA] (PMID 23999131)
- Tetrachlorodibenzodioxin results in increased expression of and results in increased secretion of IL10 protein (PMID 27562557)
- Tetrachlorodibenzodioxin inhibits the reaction [[CpG ODN 1826 binds to and results in increased activity of TLR9 protein] results in increased secretion of [IL12A protein binds to IL12B protein]] (PMID 21097750)
- Tetrachlorodibenzodioxin inhibits the reaction [[Imiquimod binds to and results in increased activity of TLR7 protein] results in increased secretion of [IL12A protein binds to IL12B protein]] (PMID 21097750)
- Tetrachlorodibenzodioxin inhibits the reaction [[Lipopolysaccharides binds to and results in increased activity of TLR4 protein] results in increased secretion of [IL12A protein binds to IL12B protein]] (PMID 21097750)
- Tetrachlorodibenzodioxin inhibits the reaction [Plant Extracts results in increased expression of IL13 protein] (PMID 22491429)
- Tetrachlorodibenzodioxin inhibits the reaction [Plant Extracts results in increased secretion of IL13 protein] (PMID 21804081)
- [TIPARP gene mutant form results in increased susceptibility to Tetrachlorodibenzodioxin] which results in decreased expression of IL15RA mRNA (PMID 25975270)
- 2-methyl-2H-pyrazole-3-carboxylic acid (2-methyl-4-o-tolylazophenyl)amide inhibits the reaction [Tetrachlorodibenzodioxin results in increased secretion of IL17A protein] (PMID 32911021)
- Tetrachlorodibenzodioxin inhibits the reaction [Plant Extracts results in increased expression of IL17A protein] (PMID 22491429)
- Tetrachlorodibenzodioxin inhibits the reaction [Plant Extracts results in increased secretion of IL17A protein] (PMID 21804081)
- Tetrachlorodibenzodioxin results in increased expression of and results in increased secretion of IL17A protein (PMID 29040756)
- [TIPARP gene mutant form results in increased susceptibility to Tetrachlorodibenzodioxin] which results in decreased expression of IL17RA mRNA (PMID 25975270)
- [Tetrachlorodibenzodioxin co-treated with Lipopolysaccharides] results in decreased expression of IL17RD mRNA (PMID 21212295)
- [Tetrachlorodibenzodioxin co-treated with Lipopolysaccharides] results in increased methylation of IL17RD gene (PMID 21212295)
- KL protein inhibits the reaction [Tetrachlorodibenzodioxin promotes the reaction [lipopolysaccharide, E coli O55-B5 results in increased expression of IL18 mRNA]] (PMID 29885354)
- KL protein inhibits the reaction [Tetrachlorodibenzodioxin promotes the reaction [lipopolysaccharide, E coli O55-B5 results in increased expression of IL18 protein]] (PMID 29885354)
- Tetrachlorodibenzodioxin promotes the reaction [lipopolysaccharide, E coli O55-B5 results in increased expression of IL18 mRNA] (PMID 29885354)
- Tetrachlorodibenzodioxin promotes the reaction [lipopolysaccharide, E coli O55-B5 results in increased secretion of IL18 protein] (PMID 29885354)
- [Tetrachlorodibenzodioxin co-treated with Ethinyl Estradiol] results in increased expression of IL18BP mRNA (PMID 17942748)
- [bisphenol A co-treated with Tetrachlorodibenzodioxin co-treated with 2,4,5,2',4',5'-hexachlorobiphenyl co-treated with Diethylhexyl Phthalate] affects the reaction [[Dietary Fats co-treated with Sucrose] affects the expression of IL1B mRNA] (PMID 25909471)
- [Dietary Fats affects the susceptibility to Tetrachlorodibenzodioxin] which results in increased expression of IL1B mRNA (PMID 28774668)
- [Dietary Sucrose co-treated with Dietary Fats co-treated with bisphenol A co-treated with Diethylhexyl Phthalate co-treated with Tetrachlorodibenzodioxin co-treated with 2,4,5,2',4',5'-hexachlorobiphenyl] affects the expression of IL1B mRNA (PMID 30722647)
- KL protein inhibits the reaction [Tetrachlorodibenzodioxin promotes the reaction [lipopolysaccharide, E coli O55-B5 results in increased expression of IL1B mRNA]] (PMID 29885354)
- KL protein inhibits the reaction [Tetrachlorodibenzodioxin promotes the reaction [lipopolysaccharide, E coli O55-B5 results in increased expression of IL1B protein]] (PMID 29885354)
- Lipopolysaccharides promotes the reaction [Tetrachlorodibenzodioxin results in increased expression of IL1B mRNA] (PMID 16687389)
- PLA2G4A protein affects the reaction [Tetrachlorodibenzodioxin results in increased expression of IL1B mRNA] (PMID 29043426)
- PTGES protein affects the reaction [Tetrachlorodibenzodioxin results in increased expression of IL1B mRNA] (PMID 22430074)
- [Tetrachlorodibenzodioxin co-treated with Ethinyl Estradiol] results in increased expression of IL1B mRNA (PMID 17942748)
- Tetrachlorodibenzodioxin promotes the reaction [lipopolysaccharide, E coli O55-B5 results in increased expression of IL1B mRNA] (PMID 29885354)
- Tetrachlorodibenzodioxin promotes the reaction [lipopolysaccharide, E coli O55-B5 results in increased secretion of IL1B protein] (PMID 29885354)
- Tetrachlorodibenzodioxin results in increased expression of and results in increased secretion of IL1B protein (PMID 24154488, 27562557)
- [TIPARP gene mutant form results in increased susceptibility to Tetrachlorodibenzodioxin] which results in increased expression of IL1B mRNA (PMID 25975270)
- IL1R1 gene mutant form results in decreased susceptibility to Tetrachlorodibenzodioxin (PMID 24718703)
- [Tetrachlorodibenzodioxin co-treated with Pentachlorophenol] inhibits the reaction [OVAL protein results in increased secretion of IL2 protein] (PMID 24051191)
- Tetrachlorodibenzodioxin inhibits the reaction [OVAL protein results in increased secretion of IL2 protein] (PMID 24051191)
- Tetrachlorodibenzodioxin results in increased expression of and results in increased secretion of IL2 protein (PMID 27562557)
- 1,1,1,3,3,3-hexafluoro-2-(2-fluoro-4'-((4-(pyridin-4-ylmethyl)piperazin-1-yl)methyl)-(1,1'-biphenyl)-4-yl)propan-2-ol inhibits the reaction [IL21 protein promotes the reaction [Tetrachlorodibenzodioxin results in increased expression of IL22 mRNA]] (PMID 35295139)
- 2-methyl-2H-pyrazole-3-carboxylic acid (2-methyl-4-o-tolylazophenyl)amide inhibits the reaction [IL21 protein promotes the reaction [Tetrachlorodibenzodioxin results in increased expression of IL22 mRNA]] (PMID 35295139)
- cucurbitacin I inhibits the reaction [IL21 protein promotes the reaction [Tetrachlorodibenzodioxin results in increased expression of IL22 mRNA]] (PMID 35295139)
- IL21 protein promotes the reaction [Tetrachlorodibenzodioxin results in increased expression of IL22 mRNA] (PMID 35295139)
- 2-methyl-2H-pyrazole-3-carboxylic acid (2-methyl-4-o-tolylazophenyl)amide inhibits the reaction [Tetrachlorodibenzodioxin results in increased expression of IL22 mRNA] (PMID 35295139)
- 6-formylindolo(3,2-b)carbazole promotes the reaction [Tetrachlorodibenzodioxin results in increased expression of IL22 mRNA] (PMID 35295139)
- Lipopolysaccharides promotes the reaction [Tetrachlorodibenzodioxin results in increased expression of IL22 mRNA] (PMID 23999131)
- [Poly I-C co-treated with Tetrachlorodibenzodioxin] results in increased expression of IL22 mRNA (PMID 35295139)
- RELA protein affects the reaction [Tetrachlorodibenzodioxin promotes the reaction [Lipopolysaccharides results in increased expression of IL22 mRNA]] (PMID 35295139)
- RELA protein affects the reaction [Tetrachlorodibenzodioxin results in increased expression of IL22 mRNA] (PMID 35295139)
- RELB protein affects the reaction [Tetrachlorodibenzodioxin promotes the reaction [Lipopolysaccharides results in increased expression of IL22 mRNA]] (PMID 35295139)
- RELB protein affects the reaction [Tetrachlorodibenzodioxin promotes the reaction [Lipopolysaccharides results in increased secretion of IL22 protein]] (PMID 35295139)
